Possible Homo sapiens genes, matched automatically to the figure's text: CD8A, NELFCD, CD8B, HAVCR2

Caption: Tim-1 regulates the initiation of the T cell immune response. Tim-1 is expressed at low levels on undifferentiated T cells and is upregulated after stimulation. Tim-1 pathway, stimulated at least in part by Tim-4 expressed by splenic APCs, enhances the proliferation of T lymphocytes (CD4 and CD8) and the cytokine production regardless of the nature of differentiated T lymphocytes (TH1 or TH2).
Paper: Regulation of T-Cell Immunity by T-Cell Immunoglobulin and Mucin Domain Proteins. Nicolas Degauque, et al. Transplantation. ;84(1 0):S12-S16. PMC3791515, Figure 3
Pathway figure: Tim-1 regulates the initiation of the T cell immune response
